Reaction: (S)-malate (MNXM1107192) + Quinone (MNXM1776) = a quinol (MNXM4100) + oxaloacetate (MNXM46)
Not balanced or not checked.

The same reaction in each source database:
- KEGG: (S)-Malate + Quinone <=> Oxaloacetate + Hydroquinone

Names: (S)-malate:quinone oxidoreductase; malate dehydrogenase (quinone)
EC numbers: 1.1.5.4 (malate dehydrogenase (quinone))
Source identifiers: KEGG R00361
MetaNetX MNXR106489
